Category: Colorectal Neoplasms
Organism: Homo sapiens
Source: DisGeNet, disease

Members (239):
ABCA1, ABCA10, ABCA12, ABCA13, ABCA3, ABCA4, ABCA5, ABCA6, ABCA8, ABCA9, ABCB1, ABCB10, ABCB11, ABCB4, ABCB5, ABCB6, ABCC1, ABCC2, ABCC3, ABCC4, ABCC5, ABCC6, ABCC8, ABCD2, ABCD3, ABCD4, ABCE1, ABCG1, ABCG2, ACKR3, ADH1B, AKR1B10, AKT1, ALDH2, AMACR, ANP32A, APC, APC2, ARID1A, ARNT, ATP7B, AURKA, AXIN2, BCL2, BIRC5, BMP4, BOLL, BRAF, BUB1B, CABLES1
CABYR, CACUL1, CALCOCO2, CALR, CASP8, CBX5, CD109, CD226, CD9, CDH1, CDH22, CDH5, CDH7, CFTR, CHD5, CHEK2, CNPPD1, COL7A1, CPAMD8, CSF2, CTBP1, CTNNB1, CXCL8, CYP1A2, CYP1B1, CYP2A6, DCC, DCLK1, DHFR, DLC1, DONSON, DPAGT1, DPYD, EFEMP1, EGFR, EIF3H, EP300, EPHA1, ERCC2, ESR2, EVL, EXO1, EYA4, FADS1, FADS2, FAT1, FBLN2, FBN2, FEN1, FGFR3
FLCN, FLNC, FOXL2, FPGS, GALNT12, GAPDH, GATA4, GATA5, GGH, GNB4, GNB5, GPNMB, GPX4, GREM1, GRID1, GRIN2A, GSTM1, GSTM3, GUCY1A2, GUCY2C, HAPLN1, HOXD1, HOXD9, ICAM5, IFNA13, IFNA2, IGF2, IGFBP3, IL6ST, ING4, IPP, JPH3, KDM2A, KDR, KRAS, LAMA1, LGR5, LGR6, LRRC3B, LY96, MKI67, MLH1, MLH3, MMP1, MMP2, MSH2, MTHFR, MTRR, NAMPT, NEURL1
NME1, NME2, NQO1, NR4A2, NRAS, NRCAM, NT5C, NTNG1, NUSAP1, NXN, ODC1, PAIP2, PARP1, PAX8, PGM1, PHETA1, PIK3CA, PMM2, POLD1, POLD3, POLE, POSTN, PPARG, PPM1E, PPOX, PPP1R14A, PRKCB, PRKCE, PRKD1, PROM1, PTGS2, PTPRD, PYCARD, RET, RHPN2, RNF182, RNF43, RRM2, SCG5, SELENBP1, SELENOP, SERPINB5, SFRP1, SFRP2, SFRP4, SFRP5, SFXN1, SH3TC1, SLC19A1, SLC22A15
SMAD4, SMAD7, SOD2, SOX17, SPARC, SRC, STARD8, STRAP, SYNE1, TCERG1L, TCF7L2, TCN2, TFPI2, TFRC, TGFB1, TGFBR1, TK1, TLR2, TLR4, TNF, TNFSF10, TNFSF13, TP53, TP63, TRPM7, TXNRD1, TYMP, TYMS, UMPS, UNG, VTI1A, WIF1, XAF1, ZFP36L2, ZKSCAN3, ZMIZ1, ZNF292, ZNF432, ZNF569